MNXR159794: NP1 2

Reaction: beta-D-ribosylnicotinate + phosphate = alpha-D-ribose 1-phosphate + nicotinamide
Not balanced or not checked.

The same reaction in each source database:
- BiGG NP1_2 (NP1 2): H+ + Nicotinamide + Alpha-D-Ribose 1-phosphate = Phosphate + Nicotinate D-ribonucleoside
